Relations of Homo sapiens PRKCI in Comparative Toxicogenomics Database, through Pathway Commons
Pathway Commons computed the links between genes from records about chemicals. Many just mean that two genes share a chemical or a treatment in the cited papers.

PRKCI has its expression controlled by TP53 [PMID 15016801].
PRKCI has its state changed by AQP7 [PMID 11972053, 32406909]; AQP9 [PMID 11972053, 19341753, 32406909]; AS3MT [PMID 28537708, 32406909]; CTSL [PMID 23968587, 32406909]; GSTO1 [PMID 16930657, 32406909]; PNP [PMID 12928150, 19248796, 32406909]; SLCO1B1 [PMID 16479312, 32406909].
PRKCI is affected by 5-fluorouracil; Lactic Acid [PMID 30851411]; Resveratrol [PMID 18089832, 23557933]; Selenium [PMID 19244175]; Vanadium [PMID 19000753]; Vitamin E [PMID 19244175]; all-trans-retinoic acid [PMID 15498508, 33167477]; aristolochic acid A [PMID 33212167]; arsenite(3-) [PMID 32406909]; benzo[a]pyrene diol epoxide I [PMID 20018196, 26238291]; bisphenol A [PMID 31601247]; caffeine [PMID 35688186]; carbamazepine [PMID 24752500]; cobalt dichloride [PMID 19376846]; copper(II) sulfate [PMID 19549813, 19789285]; coumarin [PMID 35688186]; diclofenac [PMID 24752500]; indometacin [PMID 16984733]; irinotecan [PMID 15723263]; ivermectin [PMID 32959892]; oxybenzone [PMID 36581016]; perfluorooctane-1-sulfonic acid [PMID 27153767]; phorbol 13-acetate 12-myristate [PMID 21295103]; quercetin [PMID 21632981]; rigosertib [PMID 22351695].
PRKCI is affected by tamibarotene [PMID 15498508]; wogonin [PMID 21295103].
PRKCI is in a complex with G3BP1.